Pathway figure: Molecular Landscape Influencing Prognoses of Epithelial Ovarian Cancer
Paper: The Molecular Landscape Influencing Prognoses of Epithelial Ovarian Cancer. Chao-Lien Liu, et al. Biomolecules. 2021 Jul;11(7):998. PMC8301761, F2
Candidate Homo sapiens genes, from OCR of the figure and alias matching: PTEN, AN, PDK1, PI3, TSC1, INPP4B, TSC2, RHEB

Caption: The phosphatidylinositol 3-kinase (PI3K)/AKT/mammalian target of rapamycin (mTOR)/nuclear factor-κ light chain enhancer of activated B cells (NF-κB) pathway. Activation of this pathway leads to enhanced cell growth, migration, survival, and angiogenesis. Indirect activation was shown by dashed arrows.
